EC 3.1.1.8: cholinesterase (BRENDA) (part 8 of 26)
Reaction: an acylcholine + H2O = choline + a carboxylate

Inhibitors (-) (continued):
- 1-(hydroxymethyl)-5-methyloctahydro-2H-quinolizinium (pKi-values and comparison with inhibitory effect on human acetylcholinesterase EC 3.1.1.7 and Berrytheutis magister butyrylcholinesterase EC 3.1.1.8); Equus caballus [Rozengart 2004]
- 1-(hydroxymethyl)-5-methyloctahydro-2H-quinolizinium (pKi-values and comparison with inhibitory effect on human acetylcholinesterase EC 3.1.1.7 and horse butyrylcholinesterase EC3.1.1.8); Berryteuthis magister [Rozengart 2004]
- 1--(4-chloro-benzyl)-2,2-dimethyl-2,3-dihydro-1H-quinazolin-4-one; Equus caballus [Sultana 2017]
- 1-[2-(4-carboxyphenyl)-5-(ethoxycarbonyl)-1H-benzimidazol-1-yl]-4-ethylmorpholin-1-ium; Homo sapiens [Yoon 2013]
- 1-benzyl-2,2-diethyl-2,3-dihydro-1H-quinazolin-4-one; Equus caballus [Sultana 2017]
- 1-benzyl-2,2-diisobutyl-2,3-dihydro-1Hquinazolin-4-one; Equus caballus [Sultana 2017]
- 1-benzyl-2,2-dimethyl-2,3-dihydro-1H-quinazolin-4-one; Equus caballus [Sultana 2017]
- 1-benzyl-2-(4-chloro-phenyl)-2-methyl-2,3-dihydro-1H-quinazolin-4-one; Equus caballus [Sultana 2017]
- 1-benzyl-2-ethyl-2-methyl-2,3-dihydro-1H-quinazolin-4-one; Equus caballus [Sultana 2017]
- 1-benzyl-2-isobutyl-2-methyl-2,3-dihydro-1H-quinazolin-4-one; Equus caballus [Sultana 2017]
- 1-benzyl-2-methyl-2-phenyl-2,3-dihydro-1H-quinazolin-4-one; Equus caballus [Sultana 2017]
- 1-benzyl-2-methyl-2-propyl-2,3-dihydro-1H-quinazolin-4-one; Equus caballus [Sultana 2017]
- 1-benzyl-5-methoxy-3a,8-bis(3-methylbut-2-enyl)-1,2,3,3a,8,8ahexahydropyrrolo[2,3-b]indole; Homo sapiens [Rivera-Becerril 2008]
- 1-benzyl-N-[3-(2,3-dihydro-1H-indol-1-yl)propyl]piperidin-4-amine; Equus caballus [Wieckowska 2015]
- 1-benzyl-N-[5-(2,3-dihydro-1H-indol-1-yl)pentyl]piperidin-4-amine; Equus caballus [Wieckowska 2015]
- 1-benzyl-N-[6-(1H-indol-1-yl)hexyl]piperidin-4-amine; Equus caballus [Wieckowska 2015]
- 1-benzyl-N-[8-(1H-indol-1-yl)octyl]piperidin-4-amine; Equus caballus [Wieckowska 2015]
- 1-butanoyl-3-(2,6-dimethylphenyl) thiourea; Homo sapiens [Larik 2018]
- 1-butanoyl-3-(3-methoxyphenyl)thiourea; Homo sapiens [Larik 2018]
- 1-butanoyl-3-(4-chlorophenyl)thiourea; Homo sapiens [Larik 2018]
- 1-butanoyl-3-benzylthiourea; Homo sapiens [Larik 2018]
- 1-dehydrotestosterone; Equus caballus [Al-Aboudi 2008]
- 1-epideacetylbowdensine; Equus caballus [Loizzo 2008]
- 1-ethyl-2,2-diisobutyl-2,3-dihydro-1H-quinazolin-4-one; Equus caballus [Sultana 2017]
- 1-ethyl-2,2-dimethyl-2,3-dihydro-1H-quinazolin-4-one; Equus caballus [Sultana 2017]
- 1-ethyl-2-isobutyl-2-methyl-2,3-dihydro-1H-quinazolin-4-one; Equus caballus [Sultana 2017]
- 1-ethyl-2-methyl-2-phenyl-2,3-dihydro-1H-quinazolin-4-one; Equus caballus [Sultana 2017]
- 1-ethyl-2-methyl-2-propyl -2,3-dihydro-1H-quinazolin-4-one; Equus caballus [Sultana 2017]
- 1-methyl-1-[2-oxo-3-(7-oxo-7H-dibenzo[de,h]quinolin-9-yl)propyl]pyrrolidinium; Equus caballus [Loizzo 2008]
- 1-methyl-1-[3-oxo-4-(7-oxo-7H-dibenzo[de,h]quinolin-9-yl)butyl]pyrrolidinium; Equus caballus [Loizzo 2008]
- 1-methyl-1-[4-oxo-5-(7-oxo-7H-dibenzo[de,h]quinolin-9-yl)pentyl]pyrrolidinium; Equus caballus [Loizzo 2008]
- 1-methyl-3-(3-(methylamino)cyclohexyl)pyridinium (pKi-values and comparison with inhibitory effect on human acetylcholinesterase EC 3.1.1.7 and Berrytheutis magister butyrylcholinesterase EC 3.1.1.8); Equus caballus [Rozengart 2004]
- 1-methyl-3-(3-(methylamino)cyclohexyl)pyridinium (pKi-values and comparison with inhibitory effect on human acetylcholinesterase EC 3.1.1.7 and horse butyrylcholinesterase EC3.1.1.8); Berryteuthis magister [Rozengart 2004]
- 1-methyl-4,5-dihydro[1,3]dioxolo[4,5-j]pyrrolo[3,2,1-de]phenanthridin-6-ium-2-olate; Equus caballus [Loizzo 2008]
- 1-methyl-8,10-dioxatricyclo(7.2.1.0 2,7)dodeca-2,4,6-trien-5-yl (2-methylphenyl)carbamate (50% inhibition above 0.030 mM); Homo sapiens [Luo 2005]
- 1-methyl-8,10-dioxatricyclo(7.2.1.0 2,7)dodeca-2,4,6-trien-5-yl (4-isopropylphenyl)carbamate (50% inhibition at 22 nM); Homo sapiens [Luo 2005]
- 1-methyl-8,10-dioxatricyclo(7.2.1.0 2,7)dodeca-2,4,6-trien-5-yl ethylcarbamate (50% inhibition at 24 nM); Homo sapiens [Luo 2005]
- 1-methylcarbamoyloxy-naphthalene (0.2 mM, 19% inhibition; i.e. sevin); Vigna radiata var. radiata [Riov 1973]
- 1-naphthyl methyl carbamate (the effects of sublethal concentrations of 1-naphthyl methyl carbamate on the ChE activities present in the oligochaete Lumbriculus variegatus and in the pigmented Biomphalaria glabrata gastropod are investigated. ChE activity from both species are inhibited, with EC50 and IC50 values 20times lower for the oligochaete than for the gastropod the recovery process in uncontaminated media is more efficient in oligochaetes than in snails. In 2 h the oligochaetes show no inhibition with respect to control values whereas the snails do not reach control values even after 48 h of being in pesticide-free water); Biomphalaria glabrata, Lumbriculus variegatus [Kristoff 2010]
- 1-naphthyl phenothiazine carbamate; Homo sapiens [Darvesh 2008]
- 1-p-menthanol, 2-dimethylamino-, 2,5-dimethylbenzyl chloride (Q 80, growth retardant, 0.1 mM, 32% inhibition); Vigna radiata var. radiata [Riov 1973]
- 10-(2,2-dimethylpropanoyl)-10H-phenothiazine (relative potency EC 3.1.1.8 to EC 3.1.1.7 is 4.7); Homo sapiens [Darvesh 2004]
- 10-(2-ethylbutanoyl)-10H-phenothiazine (not inhibitory to EC 3.1.1.7); Homo sapiens [Darvesh 2004]
- 10-(3,3-dimethylbutanoyl)-10H-phenothiazine (not inhibitory to EC 3.1.1.7); Homo sapiens [Darvesh 2004]
- 10-(3-methylbutanoyl)-10H-phenothiazine (not inhibitory to EC 3.1.1.7); Homo sapiens [Darvesh 2004]
- 10-(chloroacetyl)-10H-phenothiazine (relative potency EC 3.1.1.8 to EC 3.1.1.7 is 7.3); Homo sapiens [Darvesh 2004]
- 10-(cyclobutylcarbonyl)-10H-phenothiazine (relative potency EC 3.1.1.8 to EC 3.1.1.7 is 11.6); Homo sapiens [Darvesh 2004]
- 10-(cycloheptylcarbonyl)-10H-phenothiazine (not inhibitory to EC 3.1.1.7); Homo sapiens [Darvesh 2004]
- 10-(cyclohexylacetyl)-10H-phenothiazine (not inhibitory to EC 3.1.1.7); Homo sapiens [Darvesh 2004]
- 10-(cyclohexylcarbonyl)-10H-phenothiazine (not inhibitory to EC 3.1.1.7); Homo sapiens [Darvesh 2004]
- 10-(cyclopentylacetyl)-10H-phenothiazine (not inhibitory to EC 3.1.1.7); Homo sapiens [Darvesh 2004]
- 10-(cyclopentylcarbonyl)-10H-phenothiazine (not inhibitory to EC 3.1.1.7); Homo sapiens [Darvesh 2004]
- 10-(cyclopropylcarbonyl)-10H-phenothiazine (relative potency EC 3.1.1.8 to EC 3.1.1.7 is 1.9); Homo sapiens [Darvesh 2004]
- 10-(methoxyacetyl)-10H-phenothiazine (relative potency EC 3.1.1.8 to EC 3.1.1.7 is 0.8); Homo sapiens [Darvesh 2004]
- 10-[4-[(diethylamino)methyl]phenoxy]-N,N-diethyldecan-1-amine; Equus caballus [Yu 2010]
- 10-[4-[(diethylamino)methyl]phenoxy]-N,N-dipropyldecan-1-amine; Equus caballus [Yu 2010]
- 10-acetyl-10H-phenothiazine (relative potency EC 3.1.1.8 to EC 3.1.1.7 is 1.1); Homo sapiens [Darvesh 2004]
- 10-butyryl-10H-phenothiazine (relative potency EC 3.1.1.8 to EC 3.1.1.7 is 1.9); Homo sapiens [Darvesh 2004]
- 10-heptanoyl-10H-phenothiazine (not inhibitory to EC 3.1.1.7); Homo sapiens [Darvesh 2004]
- 10-hexanoyl-10H-phenothiazine (not inhibitory to EC 3.1.1.7); Homo sapiens [Darvesh 2004]
- 10-isobutyryl-10H-phenothiazine (relative potency EC 3.1.1.8 to EC 3.1.1.7 is 2.7); Homo sapiens [Darvesh 2004]
- 10-methoxy-9-(4-phenoxybutoxy)-5,6-dihydro[1,3]dioxolo[4,5-g]isoquinolino[3,2-a]isoquinolin-7-ium bromide; Equus caballus [Huang 2010]
- 10-N-demethyl-10-N-(10-(4-(piperidin-1-ylmethyl)-phenoxy)decan-1-yl)-galanthamine; Rattus norvegicus [Jia 2008]
- 10-N-demethyl-10-N-(12-(4-(piperidin-1-ylmethyl)-phenoxy)dodecan-1-yl)-galanthamine; Rattus norvegicus [Jia 2008]
- 10-N-demethyl-10-N-(2-(4-(piperidin-1-ylmethyl)phenoxy)ethan-1-yl)-galanthamine; Rattus norvegicus [Jia 2008]
- 10-N-demethyl-10-N-(3-(4-(piperidin-1-ylmethyl)phenoxy)propan-1-yl)-galanthamine; Rattus norvegicus [Jia 2008]
- 10-N-demethyl-10-N-(4-(1-benzylpiperidin-4-yloxy)-butan-1-yl)-galanthamine; Rattus norvegicus [Jia 2008]
- 10-N-demethyl-10-N-(4-(3-(1-morpholinoethyl)phenoxy)butan-1-yl)-galanthamine; Rattus norvegicus [Jia 2008]
- 10-N-demethyl-10-N-(4-(4-((diethylamino)methyl)-phenoxy)butan-1-yl)-galanthamine; Rattus norvegicus [Jia 2008]
- 10-N-demethyl-10-N-(4-(4-(morpholinomethyl)phenoxy)butan-1-yl)-galanthamine; Rattus norvegicus [Jia 2008]
- 10-N-demethyl-10-N-(4-(4-(piperidin-1-ylmethyl)phenoxy)butan-1-yl)-galanthamine; Rattus norvegicus [Jia 2008]
- 10-N-demethyl-10-N-(4-(4-(pyrrolidine-1-carbonyl)-phenoxy)butan-1-yl)-galanthamine; Rattus norvegicus [Jia 2008]
- 10-N-demethyl-10-N-(5-(4-(piperidin-1-ylmethyl)phenoxy)pentan-1-yl)-galanthamine; Rattus norvegicus [Jia 2008]
- 10-N-demethyl-10-N-(6-(1-benzylpiperidin-4-yloxy)-hexan-1-yl)-galanthamine; Rattus norvegicus [Jia 2008]
- 10-N-demethyl-10-N-(6-(3-(1-morpholinoethyl)phenoxy)hexan-1-yl)-galanthamine; Rattus norvegicus [Jia 2008]
- 10-N-demethyl-10-N-(6-(4-((diethylamino)methyl)-phenoxy)hexan-1-yl)-galanthamine; Rattus norvegicus [Jia 2008]
- 10-N-demethyl-10-N-(6-(4-(morpholinomethyl)phenoxy)hexan-1-yl)-galanthamine; Rattus norvegicus [Jia 2008]
- 10-N-demethyl-10-N-(6-(4-(piperidin-1-ylmethyl)phenoxy)hexan-1-yl)-galanthamine; Rattus norvegicus [Jia 2008]
- 10-N-demethyl-10-N-(6-(4-(pyrrolidine-1-carbonyl)-phenoxy)hexan-1-yl)-galanthamine; Rattus norvegicus [Jia 2008]
- 10-N-demethyl-10-N-(8-(4-(piperidin-1-ylmethyl)phenoxy)octan-1-yl)-galanthamine; Rattus norvegicus [Jia 2008]
- 10-N-demethyl-10-N-(9-(4-(piperidin-1-ylmethyl)phenoxy)nonan-1-yl)-galanthamine; Rattus norvegicus [Jia 2008]
- 10-pentanoyl-10H-phenothiazine (not inhibitory to EC 3.1.1.7); Homo sapiens [Darvesh 2004]
- 10-propionyl-10H-phenothiazine (relative potency EC 3.1.1.8 to EC 3.1.1.7 is 1.8); Homo sapiens [Darvesh 2004]
- 11alpha,17beta-dihydroxyandrost-1,4-dien-3-one; Equus caballus [Al-Aboudi 2008]
- 11alpha-hydroxyandrost-1,4-dien-3,17-dione; Equus caballus [Al-Aboudi 2008]
- 11alpha-hydroxyandrost-4-en-3,17-dione; Equus caballus [Al-Aboudi 2008]
- 11alpha-hydroxytestolactone; Equus caballus [Al-Aboudi 2008]
- 11alpha-hydroxytestosterone; Equus caballus [Al-Aboudi 2008]
- 12-n-butoxy-demethoxykesselringine; Equus caballus [Loizzo 2008]
- 13-methyl-5,8-dihydro-6H isoquino[1,2b]quinazolin-13-ium chloride; Equus caballus [Loizzo 2008]
- 13-methyl-5,8-dihydro-6H-isoquino[1,2b]quinazolin-13-ium chloride; Equus caballus [Loizzo 2008]
- 14-ethoxy-14-oxogalanthamine; Equus caballus [Loizzo 2008]
- 15alpha,16alpha-epoxy-17-hydroxy-ent-kauran-19-oic acid; Equus caballus [Jung 2009]
- 16 alpha-hydroxy-17-isovaleroyloxy-ent-kauran-19-oic acid; Equus caballus [Jung 2009]
- 16alpha,17-dihydroxy-ent-kauran-19-oic acid; Equus caballus [Jung 2009]
- 17-hydroxy-ent-kaur-15-en-19-oic acid; Equus caballus [Jung 2009]
- 17beta-hydroxy-5alpha-androstan-3,6-dione; Equus caballus [Al-Aboudi 2008]
- 18-nor-ent-Kaur-16-ene-4 beta-ol; Equus caballus [Jung 2009]
- 18-nor-ent-pimara-8(14),15-diene-4 beta-ol; Equus caballus [Jung 2009]
- 19,20-dihydroervahanin A; Equus caballus [Loizzo 2008]
- 19,20-dihydrotabernamine; Equus caballus [Loizzo 2008]
- 2'-ethylphenylgeneserine N-oxide (50% inhibition at 1700 nM); Homo sapiens [Luo 2005]
- 2,2,-dichlorvinyl dimethyl phosphate (irreversible inhibition); Lumbriculus variegatus [Chuiko 2011]
- 2,2-dichlorovinyl dimethyl phosphate (i.e. DDVP, reversible, detailed kinetic analysis and comparison with acetylcholinesterase EC 3.1.1.7); Mus musculus [Kovarik 2006]
- 2,3-dihydropyrrolo[2,1-b]quinazolin-9(1H)-one; Equus caballus [Pan 2008]
- 2,3-dihydroquinazolin-4(1H)-one; Equus caballus [Sultana 2017]
- 2,3-dimethoxy-6-methyl-9H-xanthen-9-one; Homo sapiens [Rizzo 2009]
- 2-((Z)-(hydroxyimino)methyl)-1-methylpyridinium chloride (i.e. 2-PAM, reversible, detailed kinetic analysis and comparison with acetylcholinesterase EC 3.1.1.7); Mus musculus [Kovarik 2006]
- 2-(1-piperidinyl)ethyl phenothiazine carbamate; Homo sapiens [Darvesh 2008]
- 2-(1-pyrrolidinyl)ethyl phenothiazine carbamate; Homo sapiens [Darvesh 2008]
- 2-(3-[[1-(2-fluorobenzyl)piperidin-4-yl]amino]propyl)-1H-isoindole-1,3(2H)-dione; Equus caballus [Wieckowska 2015]
- 2-(3-[[1-(3-chlorobenzyl)piperidin-4-yl]amino]propyl)-1H-isoindole-1,3(2H)-dione; Equus caballus [Wieckowska 2015]
- 2-(3-[[1-(4-hydroxybenzyl)piperidin-4-yl]amino]propyl)-1H-isoindole-1,3(2H)-dione; Equus caballus [Wieckowska 2015]
- 2-(3-[[1-(4-methoxybenzyl)piperidin-4-yl]amino]propyl)-1H-isoindole-1,3(2H)-dione; Equus caballus [Wieckowska 2015]
- 2-(3-methylphenyl)-4H-chromen-4-one; Homo sapiens [Rizzo 2009]
- 2-(4-(((7-(diethylamino)-2,4-dioxo-2H-chromen-3(4H)-ylidene)methyl)amino)phenyl)-N'-1,2,3,4-tetrahydroacridin-9-ylacetohydrazide; Homo sapiens [Elsinghorst 2009]
- 2-(4-chloro-phenyl)-1-ethyl-2-methyl-2,3-dihydro-1H-quinazolin-4-one; Equus caballus [Sultana 2017]
- 2-(4-hydroxy-3-methoxybenzyl)-3-oxo-N-[3-(1,2,3,4-tetrahydroacridin-9-ylamino)propyl]butanamide; Equus caballus [Liu 2017]
- 2-(4-hydroxy-3-methoxybenzyl)-3-oxo-N-[4-(1,2,3,4-tetrahydroacridin-9-ylamino)butyl]butanamide; Equus caballus [Liu 2017]
- 2-(4-hydroxy-3-methoxybenzyl)-3-oxo-N-[6-(1,2,3,4-tetrahydroacridin-9-ylamino)hexyl]butanamide (neuroprotective effect of K3-2 against H2O2-induced toxicity); Equus caballus [Liu 2017]
- 2-(4-hydroxybenzyl)-3-oxo-N-[3-(1,2,3,4-tetrahydroacridin-9-ylamino)propyl]butanamide; Equus caballus [Liu 2017]
- 2-(4-hydroxybenzyl)-3-oxo-N-[4-(1,2,3,4-tetrahydroacridin-9-ylamino)butyl]butanamide; Equus caballus [Liu 2017]
- 2-(4-hydroxybenzyl)-3-oxo-N-[6-(1,2,3,4-tetrahydroacridin-9-ylamino)hexyl]butanamide; Equus caballus [Liu 2017]
- 2-(4-methylphenyl)-4H-chromen-4-one; Homo sapiens [Rizzo 2009]
- 2-(4-morpholino)ethyl phenothiazine carbamate; Homo sapiens [Darvesh 2008]
- 2-(6-[[1-(2-fluorobenzyl)piperidin-4-yl]amino]hexyl)-1H-isoindole-1,3(2H)-dione; Equus caballus [Wieckowska 2015]
- 2-(6-[[1-(3-chlorobenzyl)piperidin-4-yl]amino]hexyl)-1H-isoindole-1,3(2H)-dione; Equus caballus [Wieckowska 2015]
- 2-(6-[[1-(4-hydroxybenzyl)piperidin-4-yl]amino]hexyl)-1H-isoindole-1,3(2H)-dione; Equus caballus [Wieckowska 2015]
- 2-(6-[[1-(4-methoxybenzyl)piperidin-4-yl]amino]hexyl)-1H-isoindole-1,3(2H)-dione; Equus caballus [Wieckowska 2015]
- 2-(6-oxo-7,11-diazatricyclo(7.3.1.0 2,7)tridec-11-yl)ethyl acetate (pKi-values and comparison with inhibitory effect on human acetylcholinesterase EC 3.1.1.7 and Berrytheutis magister butyrylcholinesterase EC 3.1.1.8); Equus caballus [Rozengart 2004]
- 2-(6-oxo-7,11-diazatricyclo(7.3.1.0 2,7)tridec-11-yl)ethyl acetate (pKi-values and comparison with inhibitory effect on human acetylcholinesterase EC 3.1.1.7 and horse butyrylcholinesterase EC3.1.1.8); Berryteuthis magister [Rozengart 2004]
- 2-(8-[[1-(2-fluorobenzyl)piperidin-4-yl]amino]octyl)-1H-isoindole-1,3(2H)-dione; Equus caballus [Wieckowska 2015]
- 2-(8-[[1-(3-chlorobenzyl)piperidin-4-yl]amino]octyl)-1H-isoindole-1,3(2H)-dione (a selective BChE inhibitor); Equus caballus [Wieckowska 2015]
- 2-(8-[[1-(4-hydroxybenzyl)piperidin-4-yl]amino]octyl)-1H-isoindole-1,3(2H)-dione; Equus caballus [Wieckowska 2015]
- 2-(8-[[1-(4-methoxybenzyl)piperidin-4-yl]amino]octyl)-1H-isoindole-1,3(2H)-dione; Equus caballus [Wieckowska 2015]
- 2-(benzylaminocarbonyloxy)-5-(phenylcarbonyloxyimino-)-1,4 3,6-dianhydro-D-glucitol (9% inhibition at 0.1 mM); Homo sapiens [Dillon 2010]
- 2-(benzylaminocarbonyloxy)-5-deoxy, 5-dehydro-((ethyloxycarbonyl)ene-)-1,4 3,6-dianhydro-D-glucitol (4.9% inhibition at 0.1 mM); Homo sapiens [Dillon 2010]
- 2-(benzylaminocarbonyloxy)-5-deoxy-5-phenylcarbonylamino-1,4 3,6-dianhydro-D-glucitol (46% inhibition at 0.1 mM); Homo sapiens [Dillon 2010]
- 2-(benzylaminocarbonyloxy)-5-deoxy-L-xylohex-6-enitol (9.8% inhibition at 0.1 mM); Homo sapiens [Dillon 2010]
- 2-(benzylaminocarbonyloxy)-5-keto-1,4 3,6-dianhydro-D-glucitol (10% inhibition at 0.1 mM); Homo sapiens [Dillon 2010]
- 2-(benzylaminocarbonyloxy)-5-ketoxime-1,4 3,6-dianhydro-D-glucitol (83% inhibition at 0.1 mM); Homo sapiens [Dillon 2010]
- 2-(benzylaminocarbonyloxy)-5-O-(phenylpropyloxy)-1,4 3,6-dianhydro-D-glucitol (55% inhibition at 0.1 mM); Homo sapiens [Dillon 2010]
- 2-(benzylaminocarbonyloxy)-5-O-benzyl-1,4 3,6-dianhydro-D-glucitol (55% inhibition at 0.1 mM); Homo sapiens [Dillon 2010]
- 2-(benzylaminocarbonyloxy-)-5-O-(1-naphthoyl)-1,4:3,6-dianhydro-D-glucitol (99% inhibition at 0.1 mM); Homo sapiens [Carolan 2008]
- 2-(diethylamino)ethyl 10H-phenothiazine-10-carboxylate; Homo sapiens [Darvesh 2008]
- 2-(dimethylamino)ethyl (2Z)-2-[[(2-bromophenyl)carbonyl]amino]-3-phenylprop-2-enoate; Homo sapiens [Grigoryan 2008b]
- 2-(dimethylamino)ethyl (2Z)-2-[[(2-chlorophenyl)carbonyl]amino]-3-phenylprop-2-enoate; Homo sapiens [Grigoryan 2008b]
- 2-(dimethylamino)ethyl (2Z)-2-[[(2-methoxyphenyl)carbonyl]amino]-3-phenylprop-2-enoate; Homo sapiens [Grigoryan 2008b]
- 2-(dimethylamino)ethyl (2Z)-2-[[(3-bromophenyl)carbonyl]amino]-3-phenylprop-2-enoate; Homo sapiens [Grigoryan 2008b]
- 2-(dimethylamino)ethyl (2Z)-2-[[(4-bromophenyl)carbonyl]amino]-3-phenylprop-2-enoate; Homo sapiens [Grigoryan 2008b]
- 2-(dimethylamino)ethyl (2Z)-2-[[(4-methoxyphenyl)carbonyl]amino]-3-phenylprop-2-enoate; Homo sapiens [Grigoryan 2008b]
- 2-(dimethylamino)ethyl (2Z)-3-phenyl-2-[(phenylcarbonyl)amino]prop-2-enoate; Homo sapiens [Grigoryan 2008b]
- 2-(dimethylamino)ethyl 10H-phenothiazine-10-carboxylate; Homo sapiens [Darvesh 2008]
- 2-(trifluoromethyl)phenyl butylcarbamate; Equus caballus [Lin 2005]
- 2-[(1-benzylpiperidin-4-yl)methyl]-5,6-dimethoxy-2,3-dihydro-1H-inden-1-one; Equus caballus [Pan 2008, Sultana 2017]
- 2-[(5-acetyl-6-methyl-4-phenyl-1,4-dihydropyrimidin-2-yl)sulfanyl]-N-phenylacetamide; Equus caballus [Sultana 2017]
- 2-[3-[(1-benzylpiperidin-4-yl)amino]propyl]-1H-isoindole-1,3(2H)-dione; Equus caballus [Wieckowska 2015]
- 2-[5-[(1-benzylpiperidin-4-yl)amino]pentyl]-1H-isoindole-1,3(2H)-dione; Equus caballus [Wieckowska 2015]
- 2-[6-[(1-benzylpiperidin-4-yl)amino]hexyl]-1H-isoindole-1,3(2H)-dione; Equus caballus [Wieckowska 2015]
- 2-[8-[(1-benzylpiperidin-4-yl)amino]octyl]-1H-isoindole-1,3(2H)-dione; Equus caballus [Wieckowska 2015]
- 2-[[(2Z)-2-[[(2-bromophenyl)carbonyl]amino]-3-phenylprop-2-enoyl]oxy]-N,N,N-trimethylethanaminium iodide; Homo sapiens [Grigoryan 2008b]
- 2-[[(2Z)-2-[[(2-chlorophenyl)carbonyl]amino]-3-phenylprop-2-enoyl]oxy]-N,N,N-trimethylethanaminium iodide; Homo sapiens [Grigoryan 2008b]
- 2-[[(2Z)-2-[[(2-methoxyphenyl)carbonyl]amino]-3-phenylprop-2-enoyl]oxy]-N,N,N-trimethylethanaminium (i.e. compound IIIf, a choline ester of dehydrophenylalanine, the amine group of the amino acid is derivatized with a benzoyl group containing a methoxy in the 2-position, binding structure and modelling, overview); Homo sapiens [Grigoryan 2008b]
- 2-[[(2Z)-2-[[(2-methoxyphenyl)carbonyl]amino]-3-phenylprop-2-enoyl]oxy]-N,N,N-trimethylethanaminium iodide; Homo sapiens [Grigoryan 2008b]
- 2-[[(2Z)-2-[[(3-bromophenyl)carbonyl]amino]-3-phenylprop-2-enoyl]oxy]-N,N,N-trimethylethanaminium iodide; Homo sapiens [Grigoryan 2008b]
- 2-[[(2Z)-2-[[(4-bromophenyl)carbonyl]amino]-3-phenylprop-2-enoyl]oxy]-N,N,N-trimethylethanaminium iodide; Homo sapiens [Grigoryan 2008b]
- 2-[[(2Z)-2-[[(4-methoxyphenyl)carbonyl]amino]-3-phenylprop-2-enoyl]oxy]-N,N,N-trimethylethanaminium iodide; Homo sapiens [Grigoryan 2008b]
- 2-[[2-[(5aS,7R,9aS)-1-formyl-7-hydroxy-4-methoxy-6,7-dihydrodibenzo[b,d]furan-9a(5aH)-yl]ethyl](methyl)amino]butanoic acid; Equus caballus [Loizzo 2008]
- 2-[[2-[(5aS,7R,9aS)-7-hydroxy-1-(hydroxymethyl)-4-methoxy-6,7-dihydrodibenzo[b,d]furan-9a(5aH)-yl]ethyl](methyl)amino]butanoic acid; Equus caballus [Loizzo 2008]
- 2-[[5-acetyl-6-methyl-4-(4-phenoxyphenyl)-1,4-dihydropyrimidin-2-yl]sulfanyl]-N-phenylacetamide; Equus caballus [Sultana 2017]
- 2-[acetyl(methyl)amino]-N,N,N-trimethylethen-1-aminium (reversible inhibitor); Berryteuthis magister, Todarodes pacificus [Rozengart 2017]
- 2-[cyano(3-indolyl)methylene]-3-indolone (an alkaloid isolated from Isatis tinctoria); Equus caballus [Ahmad 2008]
- 2-acetamido-N,N,N-trimethylethen-1-aminium (reversible inhibitor); Berryteuthis magister, Todarodes pacificus [Rozengart 2017]
- 2-acetamido-N-(4-(8,9,10,11-tetrahydro-6H-azocino-[2,1-b]quinazolin-13(7H)-ylideneamino)butyl)-N-(3-(8,9,10,-11-tetrahydro-6H-azocino[2,1-b]quinazolin-13(7H)-ylideneamino)propyl)acetamide; Equus caballus [Chen 2011]
- 2-amino-3-((1R)-1-cyclohexyl-2-[(cyclohexylcarbonyl)amino]ethyl)-6-phenoxyquinazolin-3-ium; Equus caballus [Ali 2017]
- 2-chlorophenyl 1,2-dimethylhydrazinecarboxylate; Equus caballus [Zdrazilova 2006]
- 2-chlorophenyl 1-methylhydrazinecarboxylate; Equus caballus [Zdrazilova 2006]
- 2-chlorophenyl butylcarbamate; Equus caballus [Lin 2005]
- 2-chlorophenyl phenothiazine carbamate; Homo sapiens [Darvesh 2008]
- 2-decanol (42,0% inhibition at 1 mM); Equus caballus [Orhan 2008c]
- 2-dimethylaminoethyl esters of N-substituted alpha,beta-dehydrophenylalanine (inhibition potencies, overview); Homo sapiens [Grigoryan 2008b]
- 2-ethyl-1-methyl-beta-carbolin-2-ium iodide (noncompetitive inhibition); Equus caballus [Torres 2012]
- 2-ethylphenyl butylcarbamate; Equus caballus [Lin 2005]
- 2-methoxyphenyl butylcarbamate; Equus caballus [Lin 2005]
- 2-methoxyphenyl phenothiazine carbamate; Homo sapiens [Darvesh 2008]
- 2-methylphenyl butylcarbamate; Equus caballus [Lin 2005]
- 2-methylphenyl phenothiazine carbamate; Homo sapiens [Darvesh 2008]
- 2-naphthyl phenothiazine carbamate; Homo sapiens [Darvesh 2008]
- 2-nitrophenyl butylcarbamate; Equus caballus [Lin 2005]
- 2-t-butylphenyl phenothiazine carbamate; Homo sapiens [Darvesh 2008]
- 2-tert-butoxyphenyl butylcarbamate; Equus caballus [Lin 2005]
- 24-ethyl-cholest-7-ene-3,5,6-triol (isolated from Haloxylon recurvum); Equus caballus [Loizzo 2008]
- 24-ethylcholest-6-ene-3,5-diol (isolated from Haloxylon recurvum); Equus caballus [Loizzo 2008]
- 2alpha,11alpha-dihydroxyfawcettiine; Equus caballus [Loizzo 2008]
- 2beta-hydroxyepipachysamine D; Equus caballus [Loizzo 2008]
- 3'-hydroxyepiglucoisatisin (an alkaloid isolated from Isatis tinctoria); Equus caballus [Ahmad 2008]
- 3,3'-((1,5-dioxopentane-1,5-diyl)bis(iminocyclohexane-3,1-diyl))bis(1-methylpyridinium) (pKi-values and comparison with inhibitory effect on human acetylcholinesterase EC 3.1.1.7 and Berrytheutis magister butyrylcholinesterase EC 3.1.1.8); Equus caballus [Rozengart 2004]
- 3,3'-((1,5-dioxopentane-1,5-diyl)bis(iminocyclohexane-3,1-diyl))bis(1-methylpyridinium) (pKi-values and comparison with inhibitory effect on human acetylcholinesterase EC 3.1.1.7 and horse butyrylcholinesterase EC3.1.1.8); Berryteuthis magister [Rozengart 2004]
- 3,3'-[butane-1,4-diylbis(oxy)]bis(5,8,9,13b-tetrahydro-6H-isoquinolino[1,2-a]isoquinoline); Equus caballus [Schulze 2010]
- 3,3'-[butane-1,4-diylbis(oxy)]bis(7-methyl-5,6,7,8,9,14-hexahydrodibenzo[d,g]azecine); Equus caballus [Schulze 2010]
- 3,3'-[butane-1,4-diylbis(oxy)]bis(7-methyl-5,8,9,13b-tetrahydro-6H-isoquinolino[1,2-a]isoquinolinium) diiodide; Equus caballus [Schulze 2010]
- 3,3'-[dodecane-1,12-diylbis(oxy)]bis(5,8,9,13b-tetrahydro-6H-isoquinolino[1,2-a]isoquinoline); Equus caballus [Schulze 2010]
- 3,3'-[dodecane-1,12-diylbis(oxy)]bis(7-methyl-5,8,9,13b-tetrahydro-6H-isoquinolino[1,2-a]isoquinolinium) diiodide; Equus caballus [Schulze 2010]
- 3,3'-[hexane-1,6-diylbis(oxy)]bis(5,8,9,13b-tetrahydro-6H-isoquinolino[1,2-a]isoquinoline); Equus caballus [Schulze 2010]
- 3,3'-[hexane-1,6-diylbis(oxy)]bis(7-methyl-5,8,9,13b-tetrahydro-6H-isoquinolino[1,2-a]isoquinolinium) diiodide; Equus caballus [Schulze 2010]
- 3,3'-[octane-1,8-diylbis(oxy)]bis(5,8,9,13b-tetrahydro-6H-isoquinolino[1,2-a]isoquinoline); Equus caballus [Schulze 2010]
- 3,3'-[octane-1,8-diylbis(oxy)]bis(7-methyl-5,6,7,8,9,14-hexahydrodibenzo[d,g]azecine); Equus caballus [Schulze 2010]
- 3,3'-[octane-1,8-diylbis(oxy)]bis(7-methyl-5,8,9,13b-tetrahydro-6H-isoquinolino[1,2-a]isoquinolinium) diiodide; Equus caballus [Schulze 2010]
- 3,3'-[pentane-1,5-diylbis(oxy)]bis(5,8,9,13b-tetrahydro-6H-isoquinolino[1,2-a]isoquinoline); Equus caballus [Schulze 2010]
- 3,3'-[pentane-1,5-diylbis(oxy)]bis(7-methyl-5,8,9,13b-tetrahydro-6H-isoquinolino[1,2-a]isoquinolinium) diiodide; Equus caballus [Schulze 2010]
- 3,3'-[propane-1,3-diylbis(oxy)]bis(5,8,9,13b-tetrahydro-6H-isoquinolino[1,2-a]isoquinoline); Equus caballus [Schulze 2010]
- 3,3'-[propane-1,3-diylbis(oxy)]bis(7-methyl-5,8,9,13b-tetrahydro-6H-isoquinolino[1,2-a]isoquinolinium) diiodide; Equus caballus [Schulze 2010]
- 3,5,7,3',4'-pentamethoxyflavone; Equus caballus [Ali 2017]
- 3-(2,5-dioxo-2,5-dihydro-1H-pyrrol-1-yl)benzoic acid (one of the best inhibitors); Homo sapiens [Correa-Basurto 2014]
- 3-(3-methylphenyl)-2H-chromen-2-one; Homo sapiens [Rizzo 2009]
- 3-(4-[2-[diethenyl(methylidene)-l5-azanyl]ethoxy]benzyl)-2,3-dihydropyrrolo[2,1-b]quinazolin-9(1H)-one; Equus caballus [Pan 2008]
- 3-(4-[3-[diethenyl(methylidene)-l5-azanyl]propoxy]benzyl)-2,3-dihydropyrrolo[2,1-b]quinazolin-9(1H)-one; Equus caballus [Pan 2008]
- 3-(4-methylphenyl)-2H-chromen-2-one; Homo sapiens [Rizzo 2009]
- 3-(4-propoxybenzyl)-2,3-dihydropyrrolo[2,1-b]quinazolin-9(1H)-one; Equus caballus [Pan 2008]
- 3-(6-oxo-6-(8-oxooctahydro-2H-2,6-methanopyrido(1,2-a)(1,5)diazocin-3(4H)-yl)hexanoyl)decahydro-8H-1,5-methanopyrido(1,2-a)(1,5)diazocin-8-one (pKi-values and comparison with inhibitory effect on human acetylcholinesterase EC 3.1.1.7 and Berrytheutis magister butyrylcholinesterase EC 3.1.1.8); Equus caballus [Rozengart 2004]
- 3-(6-oxo-6-(8-oxooctahydro-2H-2,6-methanopyrido(1,2-a)(1,5)diazocin-3(4H)-yl)hexanoyl)decahydro-8H-1,5-methanopyrido(1,2-a)(1,5)diazocin-8-one (pKi-values and comparison with inhibitory effect on human acetylcholinesterase EC 3.1.1.7 and horse butyrylcholinesterase EC3.1.1.8); Berryteuthis magister [Rozengart 2004]
- 3-(9-hydroxy-5,6-dimethyl-7H,9H-pyrano[3,4,5-ij]isoquinolin-9-yl)propane-1,2-diol; Equus caballus [Loizzo 2008]
- 3-(9-methoxy-5,6-dimethyl-7H,9H-pyrano[3,4,5-ij]isoquinolin-9-yl)propane-1,2-diol; Equus caballus [Loizzo 2008]
- 3-([7-[methyl(3-[[(methylamino)oxy]carbonyl]benzyl)amino]heptyl]oxy)-9H-xanthen-9-one; Homo sapiens [Rizzo 2009]
- 3-(diethylamino)propyl 10H-phenothiazine-10-carboxylate; Homo sapiens [Darvesh 2008]
- 3-(N,N-dimethylamino) phenyl phenothiazine carbamate (binding by residues F329 and Y332, structure, overview); Homo sapiens [Darvesh 2008]
- 3-[(1S)-1-(dimethylamino)ethyl]phenyl ethyl(methyl)carbamate; Equus caballus [Sultana 2017]
- 3-[(methyl[7-[(9-oxo-9H-xanthen-3-yl)oxy]heptyl]amino)methyl]phenyl methylcarbamate; Homo sapiens [Piazzi 2007]
- 3-[10-(benzylmethylamino)decyloxy]xanthen-9-one; Homo sapiens [Piazzi 2007]
- 3-[11-(benzylmethylamino)undecyloxy]xanthen-9-one; Homo sapiens [Piazzi 2007]
- 3-[12-(benzylmethylamino)dodecyloxy]xanthen-9-one; Homo sapiens [Piazzi 2007]
- 3-[2-(4-carboxyphenyl)-5-(ethoxycarbonyl)-1H-benzimidazol-1-yl]-1-propyl-1H-imidazol-3-ium; Homo sapiens [Yoon 2013]
- 3-[3-(benzylmethylamino)propoxy]xanthen-9-one; Homo sapiens [Piazzi 2007]
- 3-[3-[(2-methoxybenzyl)methylamino]propoxy]-xanthen-9-one; Homo sapiens [Piazzi 2007]
- 3-[4-(benzylmethylamino)butoxy]xanthen-9-one; Homo sapiens [Piazzi 2007]
- 3-[4-[3-(diethylamino)propoxy]benzyl]-2,3-dihydropyrrolo[2,1-b]quinazolin-9(1H)-one; Equus caballus [Pan 2008]
- 3-[5-(benzylmethylamino)pentyloxy]xanthen-9-one; Homo sapiens [Piazzi 2007]
- 3-[5-(ethoxycarbonyl)-2-(4-hydroxyphenyl)-1H-benzimidazol-1-yl]-1-propyl-1H-imidazol-3-ium; Homo sapiens [Yoon 2013]
- 3-[5-(ethoxycarbonyl)-2-[4-(trifluoromethyl)phenyl]-1H-benzimidazol-1-yl]-1-propyl-1H-imidazol-3-ium; Homo sapiens [Yoon 2013]
- 3-[6-(benzylmethylamino)hexyloxy]xanthen-9-one; Homo sapiens [Piazzi 2007]
- 3-[7-(benzylmethylamino)-heptyloxy]xanthen-9-one; Homo sapiens [Piazzi 2007]
- 3-[7-(benzylmethylamino)heptyloxy]-6-methoxyxanthen-9-one; Homo sapiens [Piazzi 2007]
- 3-[7-[(2,3-dimethoxybenzyl)methylamino]heptyloxy]xanthen-9-one; Homo sapiens [Piazzi 2007]
- 3-[7-[(2,5-dimethoxybenzyl)methylamino]heptyloxy]xanthen-9-one; Homo sapiens [Piazzi 2007]
- 3-[7-[(2-chlorobenzyl)methylamino]-heptyloxy]-xanthen-9-one; Homo sapiens [Piazzi 2007]
- 3-[7-[(2-methoxybenzyl)methylamino]heptyloxy]-xanthen-9-one; Homo sapiens [Piazzi 2007]
- 3-[7-[(3-chlorobenzyl)methylamino]-heptyloxy]-xanthen-9-one; Homo sapiens [Piazzi 2007]
- 3-[7-[(3-methoxybenzyl)methylamino]heptyloxy]-xanthen-9-one; Homo sapiens [Piazzi 2007]
- 3-[7-[(4-chlorobenzyl)methylamino]-heptyloxy]-xanthen-9-one; Homo sapiens [Piazzi 2007]
- 3-[7-[(4-methoxybenzyl)methylamino]heptyloxy]-xanthen-9-one; Homo sapiens [Piazzi 2007]

References:
[Riov 1973] Riov, J.; Jaffe, M.J. Cholinesterases from plant tissues (1973), Plant Physiol., 51, 520-528.
[Kovarik 2006] Kovarik, Z.; Ciban, N.; Radic, Z.; Simeon-Rudolf, V.; Taylor, P. Active site mutant acetylcholinesterase interactions with 2-PAM, HI-6, and DDVP (2006), Biochem. Biophys. Res. Commun., 342, 973-978.
[Darvesh 2004] Darvesh, S.; McDonald, R.S.; Penwell, A.; Conrad, S.; Darvesh, K.V.; Mataija, D.; Gomez, G.; Caines, A.; Walsh, R.; Martin, E. Structure-activity relationships for inhibition of human cholinesterases by alkyl amide phenothiazine derivatives (2004), Bioorg. Med. Chem., 13, 211-222.
[Lin 2005] Lin, G.; Lee, Y.R.; Liu, Y.C.; Wu, Y.G. Ortho effects for inhibition mechanisms of butyrylcholinesterase by o-substituted phenyl N-butyl carbamates and comparison with acetylcholinesterase, cholesterol esterase, and lipase (2005), Chem. Res. Toxicol., 18, 1124-1131.
[Rozengart 2004] Rozengart, E.V.; Basova, N.E. Elementorganic bisonium reversible inhibitors of different cholinesterases (2004), Dokl. Biochem. Biophys., 395, 99-103.
[Luo 2005] Luo, W.; Yu, Q.s.; Zhan, M.; Parrish, D.; Deschamps, J.R.; Kulkarni, S.S.; Holloway, H.W.; Alley, G.M.; Lahiri, D.K.; Brossi, A.; Greig, N.H. Novel anticholinesterases based on the molecular skeletons of furobenzofuran and methanobenzodioxepine (2005), J. Med. Chem., 48, 986-994.
[Piazzi 2007] Piazzi, L.; Belluti, F.; Bisi, A.; Gobbi, S.; Rizzo, S.; Bartolini, M.; Andrisano, V.; Recanatini, M.; Rampa, A. Cholinesterase inhibitors: SAR and enzyme inhibitory activity of 3-[omega-(benzylmethylamino)alkoxy]xanthen-9-ones (2007), Bioorg. Med. Chem., 15, 575-585.
[Zdrazilova 2006] Zdrazilova, P.; Stepankova, S.; Komersova, A.; Vranova, M.; Komers, K.; Cegan, A. Kinetics of 13 new cholinesterase inhibitors (2006), Z. Naturforsch. C, 61, 611-617.
[Pan 2008] Pan, L.; Tan, J.H.; Hou, J.Q.; Huang, S.L.; Gu, L.Q.; Huang, Z.S. Design, synthesis and evaluation of isaindigotone derivatives as acetylcholinesterase and butyrylcholinesterase inhibitors (2008), Bioorg. Med. Chem. Lett., 18, 3790-3793.
[Grigoryan 2008b] Grigoryan, H.A.; Hambardzumyan, A.A.; Mkrtchyan, M.V.; Topuzyan, V.O.; Halebyan, G.P.; Asatryan, R.S. alpha,beta -Dehydrophenylalanine choline esters, a new class of reversible inhibitors of human acetylcholinesterase and butyrylcholinesterase (2008), Chem. -Biol. Interact., 171, 108-116.
[Rizzo 2009] Rizzo, S.; Cavalli, A.; Ceccarini, L.; Bartolini, M.; Belluti, F.; Bisi, A.; Andrisano, V.; Recanatini, M.; Rampa, A. Structure-activity relationships and binding mode in the human acetylcholinesterase active site of pseudo-irreversible inhibitors related to xanthostigmine (2009), ChemMedChem, 4, 670-679.
[Loizzo 2008] Loizzo, M.R.; Tundis, R.; Menichini, F.; Menichini, F. Natural products and their derivatives as cholinesterase inhibitors in the treatment of neurodegenerative disorders: an update (2008), Curr. Med. Chem., 15, 1209-1228.
[Jia 2008] Jia, P.; Sheng, R.; Zhang, J.; Fang, L.; He, Q.; Yang, B.; Hu, Y. Design, synthesis and evaluation of galanthamine derivatives as acetylcholinesterase inhibitors (2008), Eur. J. Med. Chem., 44, 772-784.
[Ahmad 2008] Ahmad, I.; Fatima, I. Butyrylcholinesterase, lipoxygenase inhibiting and antifungal alkaloids from Isatis tinctoria (2008), J. Enzyme Inhib. Med. Chem., 23, 313-316.
[Al-Aboudi 2008] Al-Aboudi, A.; Odeh, H.; Khalid, A.; Naz, Q.; Choudhary, M.I. Butyrylcholinesterase inhibitory activity of testosterone and some of its metabolites (2008), J. Enzyme Inhib. Med. Chem., 24, 553-558.
[Darvesh 2008] Darvesh, S.; Darvesh, K.V.; McDonald, R.S.; Mataija, D.; Walsh, R.; Mothana, S.; Lockridge, O.; Martin, E. Carbamates with differential mechanism of inhibition toward acetylcholinesterase and butyrylcholinesterase (2008), J. Med. Chem., 51, 4200-4212.
[Rivera-Becerril 2008] Rivera-Becerril, E.; Joseph-Nathan, P.; Perez-Alvarez, V.M.; Morales-Rios, M.S. Synthesis and biological evaluation of (-)- and (+)-debromoflustramine B and its analogues as selective butyrylcholinesterase inhibitors (2008), J. Med. Chem., 51, 5271-5284.
[Carolan 2008] Carolan, C.G.; Dillon, G.P.; Gaynor, J.M.; Reidy, S.; Ryder, S.A.; Khan, D.; Marquez, J.F.; Gilmer, J.F. Isosorbide-2-carbamate esters: potent and selective butyrylcholinesterase inhibitors (2008), J. Med. Chem., 51, 6400-6409.
[Orhan 2008c] Orhan, I.; Kartal, M.; Kan, Y.; Sener, B. Activity of essential oils and individual components against acetyl- and butyrylcholinesterase (2008), Z. Naturforsch. C, 63, 547-553.
[Kristoff 2010] Kristoff, G.; Guerrero, N.; Cochon, A. Inhibition of cholinesterases and carboxylesterases of two invertebrate species, Biomphalaria glabrata and Lumbriculus variegatus, by the carbamate pesticide carbaryl (2010), Aquat. Toxicol., 96, 115-123.
[Jung 2009] Jung, H.A.; Lee, E.J.; Kim, J.S.; Kang, S.S.; Lee, J.H.; Min, B.S.; Choi, J.S. Cholinesterase and BACE1 inhibitory diterpenoids from Aralia cordata (2009), Arch. Pharm. Res., 32, 1399-1408.
[Dillon 2010] Dillon, G.P.; Gaynor, J.M.; Khan, D.; Carolan, C.G.; Ryder, S.A.; Marquez, J.F.; Reidy, S.; Gilmer, J.F. Isosorbide-based cholinesterase inhibitors; replacement of 5-ester groups leading to increased stability (2010), Bioorg. Med. Chem., 18, 1045-1053.
[Elsinghorst 2009] Elsinghorst, P.W.; Haertig, W.; Goldhammer, S.; Grosche, J.; Guetschow, M. A gorge-spanning, high-affinity cholinesterase inhibitor to explore beta-amyloid plaques (2009), Org. Biomol. Chem., 7, 3940-3946.
[Chuiko 2011] Chuiko, G.; Lapkina, L.; Podgornaya, V. Substrate-inhibitory analysis of the cholinesterase in the freshwater oligochaete Lumbriculus variegatus (O.F. Mueller, 1773; Lumbriculidae, Oligochaeta) (2011), Biochem. Syst. Ecol., 39, 169-174.
[Schulze 2010] Schulze, M.; Siol, O.; Decker, M.; Lehmann, J. Bivalent 5,8,9,13b-tetrahydro-6H-isoquino[1,2-a]isoquinolines and -isoquinolinium salts: Novel heterocyclic templates for butyrylcholinesterase inhibitors (2010), Bioorg. Med. Chem. Lett., 20, 2946-2949.
[Yu 2010] Yu, L.; Cao, R.; Yi, W.; Yan, Q.; Chen, Z.; Ma, L.; Peng, W.; Song, H. Synthesis of 4-[(diethylamino)methyl]-phenol derivatives as novel cholinesterase inhibitors with selectivity towards butyrylcholinesterase (2010), Bioorg. Med. Chem. Lett., 20, 3254-3258.
[Huang 2010] Huang, L.; Luo, Z.; He, F.; Lu, J.; Li, X. Synthesis and biological evaluation of a new series of berberine derivatives as dual inhibitors of acetylcholinesterase and butyrylcholinesterase (2010), Bioorg. Med. Chem., 18, 4475-4484.
[Chen 2011] Chen, X.; Tikhonova, I.G.; Decker, M. Probing the mid-gorge of cholinesterases with spacer-modified bivalent quinazolinimines leads to highly potent and selective butyrylcholinesterase inhibitors (2011), Bioorg. Med. Chem., 19, 1222-1235.
[Yoon 2013] Yoon, Y.K.; Ali, M.A.; Wei, A.C.; Choon, T.S.; Khaw, K.Y.; Murugaiyah, V.; Osman, H.; Masand, V.H. Synthesis, characterization, and molecular docking analysis of novel benzimidazole derivatives as cholinesterase inhibitors (2013), Bioorg. Chem., 49, 33-39.
[Correa-Basurto 2014] Correa-Basurto, J.; Bello, M.; Rosales-Hernandez, M.C.; Hernandez-Rodriguez, M.; Nicolas-Vazquez, I.; Rojo-Dominguez, A.; Trujillo-Ferrara, J.G.; Miranda, R.; Flores-Sandoval, C.A. QSAR, docking, dynamic simulation and quantum mechanics studies to explore the recognition properties of cholinesterase binding sites (2014), Chem. Biol. Interact., 209, 1-13.
[Torres 2012] Torres, J.M.; Lira, A.F.; Silva, D.R.; Guzzo, L.M.; SantAnna, C.M.; Kuemmerle, A.E.; Rumjanek, V.M. Structural insights into cholinesterases inhibition by harmane beta-carbolinium derivatives: A kinetics-molecular modeling approach (2012), Phytochemistry, 81, 24-30.
[Sultana 2017] Sultana, N.; Sarfraz, M.; Tanoli, S.T.; Akram, M.S.; Sadiq, A.; Rashid, U.; Tariq, M.I. Synthesis, crystal structure determination, biological screening and docking studies of N1-substituted derivatives of 2,3-dihydroquinazolin-4(1H)-one as inhibitors of cholinesterases (2017), Bioorg. Chem., 72, 256-267 .
[Wieckowska 2015] Wieckowska, A.; Wieckowski, K.; Bajda, M.; Brus, B.; Salat, K.; Czerwinska, P.; Gobec, S.; Filipek, B.; Malawska, B. Synthesis of new N-benzylpiperidine derivatives as cholinesterase inhibitors with beta-amyloid anti-aggregation properties and beneficial effects on memory in vivo (2015), Bioorg. Med. Chem., 23, 2445-2457 .
[Liu 2017] Liu, Z.; Fang, L.; Zhang, H.; Gou, S.; Chen, L. Design, synthesis and biological evaluation of multifunctional tacrine-curcumin hybrids as new cholinesterase inhibitors with metal ions-chelating and neuroprotective property (2017), Bioorg. Med. Chem., 25, 2387-2398 .
[Larik 2018] Larik, F.A.; Shah, M.S.; Saeed, A.; Shah, H.S.; Channar, P.A.; Bolte, M.; Iqbal, J. New cholinesterase inhibitors for Alzheimers disease structure activity relationship, kinetics and molecular docking studies of 1-butanoyl-3-arylthiourea derivatives (2018), Int. J. Biol. Macromol., 116, 144-150 .
[Rozengart 2017] Rozengart, E.; Yagodina, O.; Basova, N.; Saakov, V. Substrate-inhibitor specificity of cholinesterase and monoamine oxydase from optic ganglia of the pacific squid Todarodes pacificus and commander squid Berryteuthis magister (2017), J. Evol. Biochem. Physiol., 53, 111-122 .
[Ali 2017] Ali, M.Y.; Seong, S.H.; Reddy, M.R.; Seo, S.Y.; Choi, J.S.; Jung, H.A. Kinetics and molecular docking studies of 6-formyl umbelliferone isolated from Angelica decursiva as an inhibitor of cholinesterase and BACE1 (2017), Molecules, 22, 1604-1616 .